Ozone (part 28 of 46)
Homo sapiens, Comparative Toxicogenomics Database, MeSH D010126

- [Air Pollutants results in increased abundance of [Acrolein co-treated with methacrylaldehyde co-treated with alpha-pinene co-treated with Ozone]] which results in increased expression of PIGU mRNA (PMID 32699268)
- [Volatile Organic Compounds co-treated with Ozone] results in increased expression of PIGU mRNA (PMID 32699268)
- [Oxygen co-treated with Ozone co-treated with Cannabidiol] results in decreased expression of PIK3CB mRNA (PMID 32992648)
- [Oxygen co-treated with Ozone] results in decreased expression of PIK3CB mRNA (PMID 32992648)
- [Oxygen co-treated with Ozone co-treated with Cannabidiol] results in decreased expression of PIK3CD mRNA (PMID 32992648)
- [Oxygen co-treated with Ozone] results in decreased expression of PIK3CD mRNA (PMID 32992648)
- [Oxygen co-treated with Ozone co-treated with Cannabidiol] results in decreased expression of PIK3R1 mRNA (PMID 32992648)
- [Oxygen co-treated with Ozone] results in decreased expression of PIK3R1 mRNA (PMID 32992648)
- [Acrolein co-treated with methacrylaldehyde co-treated with alpha-pinene co-treated with Ozone] results in increased oxidation of PIK3R2 mRNA (PMID 32699268)
- [Air Pollutants results in increased abundance of [Acrolein co-treated with methacrylaldehyde co-treated with alpha-pinene co-treated with Ozone]] which results in increased oxidation of PIK3R2 mRNA (PMID 32699268)
- [Oxygen co-treated with Ozone co-treated with Cannabidiol] results in decreased expression of PIK3R2 mRNA (PMID 32992648)
- [Oxygen co-treated with Ozone] results in decreased expression of PIK3R2 mRNA (PMID 32992648)
- [Volatile Organic Compounds co-treated with Ozone] results in increased oxidation of PIK3R2 mRNA (PMID 32699268)
- [Air Pollutants results in increased abundance of Ozone] which affects the expression of PIK3R5 mRNA (PMID 35430440)
- [Acrolein co-treated with methacrylaldehyde co-treated with alpha-pinene co-treated with Ozone] results in increased expression of PILRB mRNA (PMID 32699268)
- [Acrolein co-treated with methacrylaldehyde co-treated with Ozone] results in increased expression of PILRB mRNA (PMID 32845096)
- [Air Pollutants results in increased abundance of [Acrolein co-treated with methacrylaldehyde co-treated with alpha-pinene co-treated with Ozone]] which results in increased expression of PILRB mRNA (PMID 32699268)
- [Volatile Organic Compounds co-treated with Ozone] results in increased expression of PILRB mRNA (PMID 32699268)
- [Air Pollutants results in increased abundance of Ozone] which affects the expression of PIM3 mRNA (PMID 35430440)
- [Acrolein co-treated with methacrylaldehyde co-treated with alpha-pinene co-treated with Ozone] results in increased oxidation of PIMREG mRNA (PMID 32699268)
- [Air Pollutants results in increased abundance of [Acrolein co-treated with methacrylaldehyde co-treated with alpha-pinene co-treated with Ozone]] which results in increased oxidation of PIMREG mRNA (PMID 32699268)
- [Volatile Organic Compounds co-treated with Ozone] results in increased oxidation of PIMREG mRNA (PMID 32699268)
- [Acrolein co-treated with methacrylaldehyde co-treated with alpha-pinene co-treated with Ozone] results in increased oxidation of PIN1 mRNA (PMID 32699268)
- [Air Pollutants results in increased abundance of [Acrolein co-treated with methacrylaldehyde co-treated with alpha-pinene co-treated with Ozone]] which results in increased oxidation of PIN1 mRNA (PMID 32699268)
- [Volatile Organic Compounds co-treated with Ozone] results in increased oxidation of PIN1 mRNA (PMID 32699268)
- [Air Pollutants results in increased abundance of Ozone] which affects the expression of PINK1 mRNA (PMID 35430440)
- [Air Pollutants results in increased abundance of Ozone] which affects the expression of PIP5K1C mRNA (PMID 35430440)
- [Acrolein co-treated with methacrylaldehyde co-treated with alpha-pinene co-treated with Ozone] results in increased oxidation of PIR mRNA (PMID 32699268)
- [Air Pollutants results in increased abundance of [Acrolein co-treated with methacrylaldehyde co-treated with alpha-pinene co-treated with Ozone]] which results in increased oxidation of PIR mRNA (PMID 32699268)
- [Volatile Organic Compounds co-treated with Ozone] results in increased oxidation of PIR mRNA (PMID 32699268)
- [Acrolein co-treated with methacrylaldehyde co-treated with Ozone] results in increased expression of PISD mRNA (PMID 32845096)
- [Air Pollutants results in increased abundance of Ozone] which affects the expression of PISD mRNA (PMID 35430440)
- [Air Pollutants results in increased abundance of Ozone] which affects the expression of PITHD1 mRNA (PMID 35430440)
- [Acrolein co-treated with methacrylaldehyde co-treated with alpha-pinene co-treated with Ozone] results in increased oxidation of PITPNB mRNA (PMID 32699268)
- [Air Pollutants results in increased abundance of [Acrolein co-treated with methacrylaldehyde co-treated with alpha-pinene co-treated with Ozone]] which results in increased oxidation of PITPNB mRNA (PMID 32699268)
- [Air Pollutants results in increased abundance of Ozone] which affects the expression of PITPNB mRNA (PMID 35430440)
- [Volatile Organic Compounds co-treated with Ozone] results in increased oxidation of PITPNB mRNA (PMID 32699268)
- [Acrolein co-treated with methacrylaldehyde co-treated with alpha-pinene co-treated with Ozone] results in increased expression of PITPNM1 mRNA (PMID 32699268)
- [Air Pollutants results in increased abundance of [Acrolein co-treated with methacrylaldehyde co-treated with alpha-pinene co-treated with Ozone]] which results in increased expression of PITPNM1 mRNA (PMID 32699268)
- [Air Pollutants results in increased abundance of Ozone] which affects the expression of PITPNM1 mRNA (PMID 35430440)
- [Volatile Organic Compounds co-treated with Ozone] results in increased expression of PITPNM1 mRNA (PMID 32699268)
- [Acrolein co-treated with methacrylaldehyde co-treated with Ozone] results in increased oxidation of PJA2 mRNA (PMID 32845096)
- [Air Pollutants results in increased abundance of Ozone] which affects the expression of PKD1 mRNA (PMID 35430440)
- [Acrolein co-treated with methacrylaldehyde co-treated with alpha-pinene co-treated with Ozone] results in increased oxidation of PKD2 mRNA (PMID 32699268)
- [Acrolein co-treated with methacrylaldehyde co-treated with Ozone] results in increased oxidation of PKD2 mRNA (PMID 32845096)
- [Air Pollutants results in increased abundance of [Acrolein co-treated with methacrylaldehyde co-treated with alpha-pinene co-treated with Ozone]] which results in increased oxidation of PKD2 mRNA (PMID 32699268)
- [Volatile Organic Compounds co-treated with Ozone] results in increased oxidation of PKD2 mRNA (PMID 32699268)
- [Acrolein co-treated with methacrylaldehyde co-treated with alpha-pinene co-treated with Ozone] results in increased expression of PKM mRNA (PMID 32699268)
- [Air Pollutants results in increased abundance of [Acrolein co-treated with methacrylaldehyde co-treated with alpha-pinene co-treated with Ozone]] which results in increased expression of PKM mRNA (PMID 32699268)
- [Volatile Organic Compounds co-treated with Ozone] results in increased expression of PKM mRNA (PMID 32699268)
- [Acrolein co-treated with methacrylaldehyde co-treated with alpha-pinene co-treated with Ozone] results in increased expression of PKP4 mRNA (PMID 32699268)
- [Acrolein co-treated with methacrylaldehyde co-treated with Ozone] results in increased expression of PKP4 mRNA (PMID 32845096)
- [Air Pollutants results in increased abundance of [Acrolein co-treated with methacrylaldehyde co-treated with alpha-pinene co-treated with Ozone]] which results in increased expression of PKP4 mRNA (PMID 32699268)
- [Volatile Organic Compounds co-treated with Ozone] results in increased expression of PKP4 mRNA (PMID 32699268)
- [[Ozone results in increased oxidation of dimethylselenide] which results in increased expression of PLA2G4E-AS1 mRNA] which results in increased expression of PLA2G4E mRNA (PMID 33656867)
- [Ozone results in increased oxidation of dimethylselenide] which results in increased expression of PLA2G4E-AS1 mRNA (PMID 33656867)
- [Air Pollutants results in increased abundance of Ozone] which results in increased expression of PLA2G7 mRNA (PMID 26035830)
- [Aripiprazole co-treated with Ozone] results in increased expression of PLAU mRNA (PMID 31476115)
- [Aripiprazole co-treated with Ozone] results in increased expression of PLAUR mRNA (PMID 31476115)
- [Air Pollutants results in increased abundance of Ozone] which affects the expression of PLBD1 mRNA (PMID 35430440)
- [Air Pollutants results in increased abundance of Ozone] which affects the expression of PLCB2 mRNA (PMID 35430440)
- [Acrolein co-treated with methacrylaldehyde co-treated with alpha-pinene co-treated with Ozone] results in increased oxidation of PLCB3 mRNA (PMID 32699268)
- [Air Pollutants results in increased abundance of [Acrolein co-treated with methacrylaldehyde co-treated with alpha-pinene co-treated with Ozone]] which results in increased oxidation of PLCB3 mRNA (PMID 32699268)
- [Volatile Organic Compounds co-treated with Ozone] results in increased oxidation of PLCB3 mRNA (PMID 32699268)
- [Air Pollutants results in increased abundance of Ozone] which affects the expression of PLCD3 mRNA (PMID 35430440)
- [Air Pollutants results in increased abundance of Ozone] which affects the expression of PLCG2 mRNA (PMID 35430440)
- [Air Pollutants results in increased abundance of Ozone] which affects the expression of PLCL2 mRNA (PMID 35430440)
- [Acrolein co-treated with methacrylaldehyde co-treated with alpha-pinene co-treated with Ozone] results in decreased expression of PLEC mRNA (PMID 32699268)
- [Air Pollutants results in increased abundance of [Acrolein co-treated with methacrylaldehyde co-treated with alpha-pinene co-treated with Ozone]] which results in decreased expression of PLEC mRNA (PMID 32699268)
- [Air Pollutants results in increased abundance of Ozone] which affects the expression of PLEC mRNA (PMID 35430440)
- [Volatile Organic Compounds co-treated with Ozone] results in decreased expression of PLEC mRNA (PMID 32699268)
- [Air Pollutants results in increased abundance of Ozone] which affects the expression of PLEKHG2 mRNA (PMID 35430440)
- [Acrolein co-treated with methacrylaldehyde co-treated with alpha-pinene co-treated with Ozone] results in increased expression of PLEKHG4 mRNA (PMID 32699268)
- [Air Pollutants results in increased abundance of [Acrolein co-treated with methacrylaldehyde co-treated with alpha-pinene co-treated with Ozone]] which results in increased expression of PLEKHG4 mRNA (PMID 32699268)
- [Volatile Organic Compounds co-treated with Ozone] results in increased expression of PLEKHG4 mRNA (PMID 32699268)
- [Acrolein co-treated with methacrylaldehyde co-treated with alpha-pinene co-treated with Ozone] results in decreased expression of and results in increased oxidation of PLEKHG5 mRNA (PMID 32699268)
- [Acrolein co-treated with methacrylaldehyde co-treated with Ozone] results in decreased expression of PLEKHG5 mRNA (PMID 32845096)
- [Air Pollutants results in increased abundance of [Acrolein co-treated with methacrylaldehyde co-treated with alpha-pinene co-treated with Ozone]] which results in decreased expression of and results in increased oxidation of PLEKHG5 mRNA (PMID 32699268)
- [Volatile Organic Compounds co-treated with Ozone] results in decreased expression of and results in increased oxidation of PLEKHG5 mRNA (PMID 32699268)
- [Acrolein co-treated with methacrylaldehyde co-treated with alpha-pinene co-treated with Ozone] results in increased oxidation of PLEKHJ1 mRNA (PMID 32699268)
- [Air Pollutants results in increased abundance of [Acrolein co-treated with methacrylaldehyde co-treated with alpha-pinene co-treated with Ozone]] which results in increased oxidation of PLEKHJ1 mRNA (PMID 32699268)
- [Air Pollutants results in increased abundance of Ozone] which affects the expression of PLEKHJ1 mRNA (PMID 35430440)
- [Volatile Organic Compounds co-treated with Ozone] results in increased oxidation of PLEKHJ1 mRNA (PMID 32699268)
- [Air Pollutants results in increased abundance of Ozone] which affects the expression of PLEKHM1 mRNA (PMID 35430440)
- [Ozone results in increased abundance of Soot metabolite] which results in decreased expression of PLEKHM1 mRNA (PMID 28410501)
- [Air Pollutants results in increased abundance of Ozone] which affects the expression of PLEKHM2 mRNA (PMID 35430440)
- [Air Pollutants results in increased abundance of Ozone] which affects the expression of PLEKHO1 mRNA (PMID 35430440)
- [Air Pollutants results in increased abundance of Ozone] which affects the expression of PLEKHO2 mRNA (PMID 35430440)
- [Air Pollutants results in increased abundance of Ozone] which affects the expression of PLIN2 mRNA (PMID 35430440)
- [Acrolein co-treated with methacrylaldehyde co-treated with alpha-pinene co-treated with Ozone] results in increased oxidation of PLIN3 mRNA (PMID 32699268)
- [Air Pollutants results in increased abundance of [Acrolein co-treated with methacrylaldehyde co-treated with alpha-pinene co-treated with Ozone]] which results in increased oxidation of PLIN3 mRNA (PMID 32699268)
- [Volatile Organic Compounds co-treated with Ozone] results in increased oxidation of PLIN3 mRNA (PMID 32699268)
- [Air Pollutants results in increased abundance of Ozone] which affects the expression of PLIN4 mRNA (PMID 35430440)
- [Acrolein co-treated with methacrylaldehyde co-treated with alpha-pinene co-treated with Ozone] results in increased oxidation of PLK1 mRNA (PMID 32699268)
- [Air Pollutants results in increased abundance of [Acrolein co-treated with methacrylaldehyde co-treated with alpha-pinene co-treated with Ozone]] which results in increased oxidation of PLK1 mRNA (PMID 32699268)
- [Volatile Organic Compounds co-treated with Ozone] results in increased oxidation of PLK1 mRNA (PMID 32699268)
- [Air Pollutants results in increased abundance of Ozone] which affects the expression of PLK3 mRNA (PMID 35430440)
- [Acrolein co-treated with methacrylaldehyde co-treated with Ozone] results in increased oxidation of PLOD1 mRNA (PMID 32845096)
- [Air Pollutants results in increased abundance of Ozone] which affects the expression of PLPP6 mRNA (PMID 35430440)
- [Air Pollutants results in increased abundance of Ozone] which affects the expression of PLPPR2 mRNA (PMID 35430440)
- [Air Pollutants results in increased abundance of Ozone] which affects the expression of PLRG1 mRNA (PMID 35430440)
- [Acrolein co-treated with methacrylaldehyde co-treated with alpha-pinene co-treated with Ozone] results in increased oxidation of PLS1 mRNA (PMID 32699268)
- [Air Pollutants results in increased abundance of [Acrolein co-treated with methacrylaldehyde co-treated with alpha-pinene co-treated with Ozone]] which results in increased oxidation of PLS1 mRNA (PMID 32699268)
- [Volatile Organic Compounds co-treated with Ozone] results in increased oxidation of PLS1 mRNA (PMID 32699268)
- [Acrolein co-treated with methacrylaldehyde co-treated with Ozone] results in increased expression of PLXNB1 mRNA (PMID 32845096)
- [Acrolein co-treated with methacrylaldehyde co-treated with alpha-pinene co-treated with Ozone] results in increased oxidation of PLXNB2 mRNA (PMID 32699268)
- [Air Pollutants results in increased abundance of [Acrolein co-treated with methacrylaldehyde co-treated with alpha-pinene co-treated with Ozone]] which results in increased oxidation of PLXNB2 mRNA (PMID 32699268)
- [Volatile Organic Compounds co-treated with Ozone] results in increased oxidation of PLXNB2 mRNA (PMID 32699268)
- [Air Pollutants results in increased abundance of Ozone] which results in increased expression of PLXNC1 mRNA (PMID 26035830)
- [Acrolein co-treated with methacrylaldehyde co-treated with alpha-pinene co-treated with Ozone] results in decreased expression of PMAIP1 mRNA (PMID 32699268)
- [Air Pollutants results in increased abundance of [Acrolein co-treated with methacrylaldehyde co-treated with alpha-pinene co-treated with Ozone]] which results in decreased expression of PMAIP1 mRNA (PMID 32699268)
- [Volatile Organic Compounds co-treated with Ozone] results in decreased expression of PMAIP1 mRNA (PMID 32699268)
- [Acrolein co-treated with methacrylaldehyde co-treated with alpha-pinene co-treated with Ozone] results in increased oxidation of PML mRNA (PMID 32699268)
- [Air Pollutants results in increased abundance of [Acrolein co-treated with methacrylaldehyde co-treated with alpha-pinene co-treated with Ozone]] which results in increased oxidation of PML mRNA (PMID 32699268)
- [Volatile Organic Compounds co-treated with Ozone] results in increased oxidation of PML mRNA (PMID 32699268)
- [Air Pollutants results in increased abundance of Ozone] which affects the expression of PMPCB mRNA (PMID 35430440)
- [Acrolein co-treated with methacrylaldehyde co-treated with alpha-pinene co-treated with Ozone] results in increased expression of PMS1 mRNA (PMID 32699268)
- [Air Pollutants results in increased abundance of [Acrolein co-treated with methacrylaldehyde co-treated with alpha-pinene co-treated with Ozone]] which results in increased expression of PMS1 mRNA (PMID 32699268)
- [Volatile Organic Compounds co-treated with Ozone] results in increased expression of PMS1 mRNA (PMID 32699268)
- [Acrolein co-treated with methacrylaldehyde co-treated with alpha-pinene co-treated with Ozone] results in increased oxidation of PMS2 mRNA (PMID 32699268)
- [Air Pollutants results in increased abundance of [Acrolein co-treated with methacrylaldehyde co-treated with alpha-pinene co-treated with Ozone]] which results in increased oxidation of PMS2 mRNA (PMID 32699268)
- [Volatile Organic Compounds co-treated with Ozone] results in increased oxidation of PMS2 mRNA (PMID 32699268)
- [Air Pollutants results in increased abundance of Ozone] which affects the expression of PNKP mRNA (PMID 35430440)
- [Acrolein co-treated with methacrylaldehyde co-treated with alpha-pinene co-treated with Ozone] results in increased oxidation of PNO1 mRNA (PMID 32699268)
- [Air Pollutants results in increased abundance of [Acrolein co-treated with methacrylaldehyde co-treated with alpha-pinene co-treated with Ozone]] which results in increased oxidation of PNO1 mRNA (PMID 32699268)
- [Volatile Organic Compounds co-treated with Ozone] results in increased oxidation of PNO1 mRNA (PMID 32699268)
- [Acrolein co-treated with methacrylaldehyde co-treated with alpha-pinene co-treated with Ozone] results in decreased expression of PNP mRNA (PMID 32699268)
- [Air Pollutants results in increased abundance of [Acrolein co-treated with methacrylaldehyde co-treated with alpha-pinene co-treated with Ozone]] which results in decreased expression of PNP mRNA (PMID 32699268)
- [Volatile Organic Compounds co-treated with Ozone] results in decreased expression of PNP mRNA (PMID 32699268)
- [Air Pollutants results in increased abundance of Ozone] which affects the expression of PNPLA2 mRNA (PMID 35430440)
- [Air Pollutants results in increased abundance of Ozone] which affects the expression of PNPO mRNA (PMID 35430440)
- [Acrolein co-treated with methacrylaldehyde co-treated with alpha-pinene co-treated with Ozone] results in increased expression of POGZ mRNA (PMID 32699268)
- [Acrolein co-treated with methacrylaldehyde co-treated with Ozone] results in increased expression of POGZ mRNA (PMID 32845096)
- [Air Pollutants results in increased abundance of [Acrolein co-treated with methacrylaldehyde co-treated with alpha-pinene co-treated with Ozone]] which results in increased expression of POGZ mRNA (PMID 32699268)
- [Volatile Organic Compounds co-treated with Ozone] results in increased expression of POGZ mRNA (PMID 32699268)
- [Air Pollutants results in increased abundance of Ozone] which affects the expression of POLA2 mRNA (PMID 35430440)
- [Air Pollutants results in increased abundance of Ozone] which affects the expression of POLD1 mRNA (PMID 35430440)
- [Air Pollutants results in increased abundance of Ozone] which affects the expression of POLD3 mRNA (PMID 35430440)
- [Air Pollutants results in increased abundance of Ozone] which affects the expression of POLD4 mRNA (PMID 35430440)
- [Acrolein co-treated with methacrylaldehyde co-treated with alpha-pinene co-treated with Ozone] results in increased expression of and results in increased oxidation of POLE mRNA (PMID 32699268)
- [Acrolein co-treated with methacrylaldehyde co-treated with Ozone] results in increased expression of and results in increased oxidation of POLE mRNA (PMID 32845096)
- [Air Pollutants results in increased abundance of [Acrolein co-treated with methacrylaldehyde co-treated with alpha-pinene co-treated with Ozone]] which results in increased expression of and results in increased oxidation of POLE mRNA (PMID 32699268)
- [Volatile Organic Compounds co-treated with Ozone] results in increased expression of and results in increased oxidation of POLE mRNA (PMID 32699268)
- [Acrolein co-treated with methacrylaldehyde co-treated with alpha-pinene co-treated with Ozone] results in increased oxidation of POLG mRNA (PMID 32699268)
- [Air Pollutants results in increased abundance of [Acrolein co-treated with methacrylaldehyde co-treated with alpha-pinene co-treated with Ozone]] which results in increased oxidation of POLG mRNA (PMID 32699268)
- [Air Pollutants results in increased abundance of Ozone] which affects the expression of POLG mRNA (PMID 35430440)
- [Volatile Organic Compounds co-treated with Ozone] results in increased oxidation of POLG mRNA (PMID 32699268)
- [[Ozone results in increased oxidation of dimethylselenide] which results in increased expression of POLH-AS1 mRNA] which results in increased expression of POLH mRNA (PMID 33656867)
- [Ozone results in increased oxidation of dimethylselenide] which results in increased expression of POLH-AS1 mRNA (PMID 33656867)
- [Acrolein co-treated with methacrylaldehyde co-treated with alpha-pinene co-treated with Ozone] results in increased oxidation of POLL mRNA (PMID 32699268)
- [Air Pollutants results in increased abundance of [Acrolein co-treated with methacrylaldehyde co-treated with alpha-pinene co-treated with Ozone]] which results in increased oxidation of POLL mRNA (PMID 32699268)
- [Volatile Organic Compounds co-treated with Ozone] results in increased oxidation of POLL mRNA (PMID 32699268)
- [Acrolein co-treated with methacrylaldehyde co-treated with alpha-pinene co-treated with Ozone] results in decreased expression of POLM mRNA (PMID 32699268)
- [Air Pollutants results in increased abundance of [Acrolein co-treated with methacrylaldehyde co-treated with alpha-pinene co-treated with Ozone]] which results in decreased expression of POLM mRNA (PMID 32699268)
- [Volatile Organic Compounds co-treated with Ozone] results in decreased expression of POLM mRNA (PMID 32699268)
- [Air Pollutants results in increased abundance of Ozone] which affects the expression of POLR1A mRNA (PMID 35430440)
- [Acrolein co-treated with methacrylaldehyde co-treated with alpha-pinene co-treated with Ozone] results in increased oxidation of POLR1D mRNA (PMID 32699268)
- [Air Pollutants results in increased abundance of [Acrolein co-treated with methacrylaldehyde co-treated with alpha-pinene co-treated with Ozone]] which results in increased oxidation of POLR1D mRNA (PMID 32699268)
- [Volatile Organic Compounds co-treated with Ozone] results in increased oxidation of POLR1D mRNA (PMID 32699268)
- [Air Pollutants results in increased abundance of Ozone] which affects the expression of POLR2B mRNA (PMID 35430440)
- [Air Pollutants results in increased abundance of Ozone] which affects the expression of POLR2D mRNA (PMID 35430440)
- [Acrolein co-treated with methacrylaldehyde co-treated with Ozone] results in increased expression of POLR2J3 mRNA (PMID 32845096)
- [Acrolein co-treated with methacrylaldehyde co-treated with alpha-pinene co-treated with Ozone] results in increased oxidation of POLR3E mRNA (PMID 32699268)
- [Air Pollutants results in increased abundance of [Acrolein co-treated with methacrylaldehyde co-treated with alpha-pinene co-treated with Ozone]] which results in increased oxidation of POLR3E mRNA (PMID 32699268)
- [Volatile Organic Compounds co-treated with Ozone] results in increased oxidation of POLR3E mRNA (PMID 32699268)
- [Acrolein co-treated with methacrylaldehyde co-treated with alpha-pinene co-treated with Ozone] affects the expression of POLR3H mRNA (PMID 32699268)
- [Air Pollutants results in increased abundance of [Acrolein co-treated with methacrylaldehyde co-treated with alpha-pinene co-treated with Ozone]] which affects the expression of POLR3H mRNA (PMID 32699268)
- [Volatile Organic Compounds co-treated with Ozone] affects the expression of POLR3H mRNA (PMID 32699268)
- [Acrolein co-treated with methacrylaldehyde co-treated with alpha-pinene co-treated with Ozone] results in increased oxidation of POLRMT mRNA (PMID 32699268)
- [Air Pollutants results in increased abundance of [Acrolein co-treated with methacrylaldehyde co-treated with alpha-pinene co-treated with Ozone]] which results in increased oxidation of POLRMT mRNA (PMID 32699268)
- [Volatile Organic Compounds co-treated with Ozone] results in increased oxidation of POLRMT mRNA (PMID 32699268)
- [Acrolein co-treated with methacrylaldehyde co-treated with alpha-pinene co-treated with Ozone] results in decreased expression of POMK mRNA (PMID 32699268)
- [Air Pollutants results in increased abundance of [Acrolein co-treated with methacrylaldehyde co-treated with alpha-pinene co-treated with Ozone]] which results in decreased expression of POMK mRNA (PMID 32699268)
- [Volatile Organic Compounds co-treated with Ozone] results in decreased expression of POMK mRNA (PMID 32699268)
- [Acrolein co-treated with methacrylaldehyde co-treated with alpha-pinene co-treated with Ozone] results in decreased expression of and results in increased oxidation of POMT1 mRNA (PMID 32699268)
- [Acrolein co-treated with methacrylaldehyde co-treated with Ozone] results in increased oxidation of POMT1 mRNA (PMID 32845096)
- [Air Pollutants results in increased abundance of [Acrolein co-treated with methacrylaldehyde co-treated with alpha-pinene co-treated with Ozone]] which results in decreased expression of and results in increased oxidation of POMT1 mRNA (PMID 32699268)
- [Volatile Organic Compounds co-treated with Ozone] results in decreased expression of and results in increased oxidation of POMT1 mRNA (PMID 32699268)
- [Air Pollutants results in increased abundance of Ozone] which affects the methylation of PON3 gene (PMID 35835166)
- [Acrolein co-treated with methacrylaldehyde co-treated with alpha-pinene co-treated with Ozone] results in increased oxidation of POP1 mRNA (PMID 32699268)
- [Air Pollutants results in increased abundance of [Acrolein co-treated with methacrylaldehyde co-treated with alpha-pinene co-treated with Ozone]] which results in increased oxidation of POP1 mRNA (PMID 32699268)
- [Volatile Organic Compounds co-treated with Ozone] results in increased oxidation of POP1 mRNA (PMID 32699268)
- [Acrolein co-treated with methacrylaldehyde co-treated with alpha-pinene co-treated with Ozone] results in increased oxidation of POR mRNA (PMID 32699268)
- [Air Pollutants results in increased abundance of [Acrolein co-treated with methacrylaldehyde co-treated with alpha-pinene co-treated with Ozone]] which results in increased oxidation of POR mRNA (PMID 32699268)
- [Volatile Organic Compounds co-treated with Ozone] results in increased oxidation of POR mRNA (PMID 32699268)
- [Acrolein co-treated with methacrylaldehyde co-treated with alpha-pinene co-treated with Ozone] results in decreased expression of and results in increased oxidation of POU2F1 mRNA (PMID 32699268)
- [Acrolein co-treated with methacrylaldehyde co-treated with Ozone] results in increased oxidation of POU2F1 mRNA (PMID 32845096)
- [Air Pollutants results in increased abundance of [Acrolein co-treated with methacrylaldehyde co-treated with alpha-pinene co-treated with Ozone]] which results in decreased expression of and results in increased oxidation of POU2F1 mRNA (PMID 32699268)
- [Volatile Organic Compounds co-treated with Ozone] results in decreased expression of and results in increased oxidation of POU2F1 mRNA (PMID 32699268)
- [Aripiprazole co-treated with Ozone] results in increased expression of POU2F2 mRNA (PMID 31476115)
- [Air Pollutants results in increased abundance of Ozone] which affects the expression of POU5F2 mRNA (PMID 35430440)
- [Air Pollutants results in increased abundance of Ozone] which affects the expression of PPAN mRNA (PMID 35430440)
- [Acrolein co-treated with methacrylaldehyde co-treated with alpha-pinene co-treated with Ozone] results in decreased expression of and results in increased oxidation of PPARG mRNA (PMID 32699268)
- [Air Pollutants results in increased abundance of [Acrolein co-treated with methacrylaldehyde co-treated with alpha-pinene co-treated with Ozone]] which results in decreased expression of and results in increased oxidation of PPARG mRNA (PMID 32699268)
- [Volatile Organic Compounds co-treated with Ozone] results in decreased expression of and results in increased oxidation of PPARG mRNA (PMID 32699268)
- [Air Pollutants results in increased abundance of Ozone] which affects the expression of PPCDC mRNA (PMID 35430440)
- [Acrolein co-treated with methacrylaldehyde co-treated with alpha-pinene co-treated with Ozone] results in increased oxidation of PPFIA1 mRNA (PMID 32699268)
- [Air Pollutants results in increased abundance of [Acrolein co-treated with methacrylaldehyde co-treated with alpha-pinene co-treated with Ozone]] which results in increased oxidation of PPFIA1 mRNA (PMID 32699268)
